Type: synthetic organic

Targets:
β1-adrenoceptor [ADRB1] (agonist, partial agonist; pKi 6.6; human; PMID 10531390, 2564629)
β1-adrenoceptor [ADRB1] (antagonist, partial agonist; pKi 6.6; human; PMID 10531390, 2564629)
β2-adrenoceptor [ADRB2] (agonist, partial agonist; pKi 6.4; human; PMID 10531390)
β2-adrenoceptor [ADRB2] (antagonist, partial agonist; pKi 6.4; human; PMID 10531390)

Ligand: prenalterol